# Pericentrin-GCP complex

Organism: Homo sapiens

## Subunits
Pericentrin (PCNT, UniProt O95613). Integral component of the filamentous matrix of the centrosome involved in the initial establishment of organized microtubule arrays in both mitosis and meiosis. Plays a role, together with DISC1, in the microtubule network formation. Is an integral component of the pericentriolar material (PCM). May play an important role in preventing premature centrosome splitting during interphase by inhibiting NEK2 kinase activity at the centrosome.
Gamma-tubulin complex component 2 (TUBGCP2, UniProt Q9BSJ2). Gamma-tubulin complex is necessary for microtubule nucleation at the centrosome.
Gamma-tubulin complex component 3 (TUBGCP3, UniProt Q96CW5). Gamma-tubulin complex is necessary for microtubule nucleation at the centrosome.